Pathway figure: The metabolic pathway of phenol biodegradation
Paper: Acinetobacter sp. DW-1 immobilized on polyhedron hollow polypropylene balls and analysis of transcriptome and proteome of the bacterium during phenol biodegradation process. Qihui Gu, et al. Sci Rep. 2017;7:4863. PMC5501837, F9
Possible Homo sapiens genes, matched automatically to the figure's text: RPS13, CISH, IGLL1, FURIN

Caption: The metabolic pathway of phenol biodegradation. The proteins and genes identified by 2-D electrophoresis and RNA-seq, and the variation of them in the state of regulation are indicated by arrows(up/down), “”represents the state of proteins detected by 2-D electrophoresis, “”represents the state of genes detected by RNA-seq. “”represents the state of proteins or genes validated by RT-qPCR. “−” represents none detected.
